Organism: Homo sapiens
Source: Exocarta, tissue

Members (21):
ACE, ACLY, ADM, AGO2, C1QBP, CD44, CD47, CD63, CD81, CD9, EGFR, FASN, FLOT1, GPC1, HSP90AA1, ITGB1, NT5E, PDCD6IP, SDCBP, TGFBI, TSG101

Category: Pancreatic cancer cells